# DLX4 (distal-less homeobox 4)

Organism: Homo sapiens
Source: TRRUST v2
Content: regulatory links found by sentence-based text mining and checked by hand

Repressed targets (1):
- BRCA1 (BRCA1 DNA repair associated): PMID 20877436
